Klb (MGI:MGI:1932466)
GO-CAM causal activity model. Organism: Mus musculus.

Annotated activities:
- Klb acts causally upstream of or within positive regulation of cell population proliferation [PMID 18187602]
- Klb acts causally upstream of or within positive regulation of MAPKKK cascade by fibroblast growth factor receptor signaling pathway [PMID 18187602]
- Klb acts causally upstream of or within fibroblast growth factor receptor signaling pathway [PMID 18187602]
Other statements:
- Klb (located in membrane) [PMID 9537505]